Reaction: H2O2 + L-alpha-Methyldopa <-> 2 H2O + Oxidized donor (SABIO-RK)
MetaNetX Reaction: MNXR133413